Pathway: L-rhamnose degradation
Organism: Oceanobacillus iheyensis (strain DSM 14371 / CIP 107618 / JCM 11309 / KCTC 3954 / HTE831)

Class: Carbohydrate degradation

Sub-pathway: glycerone phosphate from L-rhamnose
Step 1 of 3: L-rhamnose isomerase, gene rhaA (OB0496), UniProt Q8ESX0, EC 5.3.1.14
  L-rhamnopyranose = L-rhamnulose [RHEA:23160]
  Cofactors: Mn(2+)
  Location: Cytoplasm
  Function: Catalyzes the interconversion of L-rhamnose and L-rhamnulose.
  Evidence for the pathway: by sequence model
Step 2 of 3: Rhamnulokinase, gene rhaB (OB0495), UniProt Q8ESX1, EC 2.7.1.5
  L-rhamnulose + ATP = L-rhamnulose 1-phosphate + ADP + H(+) [RHEA:20117]
  Cofactors: Mg(2+)
  Function: Involved in the catabolism of L-rhamnose (6-deoxy-L-mannose). Catalyzes the transfer of the gamma-phosphate group from ATP to the 1-hydroxyl group of L-rhamnulose to yield L-rhamnulose 1-phosphate.
  Evidence for the pathway: by sequence model
Step 3 of 3: Rhamnulose-1-phosphate aldolase, gene rhaD (OB0497), UniProt Q8ESW9, EC 4.1.2.19
  L-rhamnulose 1-phosphate = (S)-lactaldehyde + dihydroxyacetone phosphate [RHEA:19689]
  Cofactors: Zn(2+)
  Location: Cytoplasm
  Function: Catalyzes the reversible cleavage of L-rhamnulose-1-phosphate to dihydroxyacetone phosphate (DHAP) and L-lactaldehyde.
  Evidence for the pathway: by sequence model
